Causal activity model. Organism: Caenorhabditis elegans.

1. G-protein beta/gamma-subunit complex binding, enabled by gpa-12 [biological aspect of ancestor, evidence: GO_REF:0000002, GO_REF:0000033]
   part of: antifungal innate immune response (occurs in hypodermis) [PMID 19380113]
   is causally upstream of, positive effect (+) step 7 (tpa-1 mitogen-activated protein kinase kinase kinase binding) [mutant phenotype: PMID 19380113]; step 3 (plc-3 phosphatidylinositol-4,5-bisphosphate phospholipase C activity) [expression pattern: PMID 19380113]; step 2 (egl-8 phosphatidylinositol-4,5-bisphosphate phospholipase C activity) [expression pattern: PMID 19380113]
2. phosphatidylinositol-4,5-bisphosphate phospholipase C activity, enabled by egl-8 [evidence: GO_REF:0000002, GO_REF:0000003]
   is causally upstream of, positive effect (+) step 7 (tpa-1 mitogen-activated protein kinase kinase kinase binding) [mutant phenotype: PMID 19380113]
3. phosphatidylinositol-4,5-bisphosphate phospholipase C activity, enabled by plc-3 [evidence: GO_REF:0000002, GO_REF:0000003]
   is causally upstream of, positive effect (+) step 7 (tpa-1 mitogen-activated protein kinase kinase kinase binding) [mutant phenotype: PMID 19380113]
4. mitogen-activated protein kinase kinase binding, enabled by nipi-3 [biological aspect of ancestor: GO_REF:0000033]
   part of: antifungal innate immune response (occurs in hypodermis) [PMID 18394898]
   is causally upstream of, positive effect (+) step 7 (tpa-1 mitogen-activated protein kinase kinase kinase binding) [mutant phenotype: PMID 19380113]
5. protein serine/threonine kinase activity, enabled by pkc-3 [biological aspect of ancestor, direct assay, evidence, mutant phenotype: GO_REF:0000002, GO_REF:0000033, PMID 11134025, PMID 16459299, PMID 21857670]
   part of: antifungal innate immune response (occurs in hypodermis) [PMID 19380113]
   is causally upstream of, positive effect (+) step 12 (nlp-29 membrane destabilizing activity) [mutant phenotype: PMID 19380113]
6. protein kinase C binding, enabled by rack-1 [biological aspect of ancestor: GO_REF:0000033]
   part of: antifungal innate immune response (occurs in hypodermis) [PMID 19380113]
   is causally upstream of, positive effect (+) step 7 (tpa-1 mitogen-activated protein kinase kinase kinase binding) [expression pattern: PMID 19380113]
7. mitogen-activated protein kinase kinase kinase binding, enabled by tpa-1 [physical interaction: PMID 23072806]
   is causally upstream of, positive effect (+) step 8 (tir-1 signaling adaptor activity) [expression pattern: PMID 19380113]
8. signaling adaptor activity, enabled by tir-1 [direct assay: PMID 15625192]
   directly positively regulates (+) step 9 (nsy-1 MAP kinase kinase kinase activity) [mutant phenotype: PMID 15123841]
9. MAP kinase kinase kinase activity, enabled by nsy-1 [direct assay, evidence: GO_REF:0000003, PMID 11751572]
   directly positively regulates (+) step 10 (sek-1 MAP kinase kinase activity) [mutant phenotype: PMID 12142542]
10. MAP kinase kinase activity, enabled by sek-1 [biological aspect of ancestor, direct assay: GO_REF:0000033, PMID 11751572]
   directly positively regulates (+) step 11 (pmk-1 MAP kinase activity) [mutant phenotype: PMID 12142542]
11. MAP kinase activity, enabled by pmk-1 [biological aspect of ancestor, direct assay, evidence: GO_REF:0000002, GO_REF:0000003, GO_REF:0000033, PMID 11703092, PMID 16166371]
   part of: antifungal innate immune response (occurs in hypodermis) [PMID 18394898]
   is causally upstream of, positive effect (+) step 12 (nlp-29 membrane destabilizing activity) [mutant phenotype: PMID 18394898]
12. membrane destabilizing activity, enabled by nlp-29 [author statement without traceable support: PMID 40226512]
   occurs in: extracellular region [PMID 40226512]
   part of: antifungal innate immune response (occurs in hypodermis) [PMID 15048112]

Gene products: egl-8, gpa-12, nipi-3, nlp-29, nsy-1, pkc-3, plc-3, pmk-1, rack-1, sek-1, tir-1, tpa-1

Model: Antifungal innate immune response in the hypodermis via MAPK cascade (C. elegans)